Pathway figure: Main findings regarding altered mucin signalling in several precancerous lesions (adenomatous (i
Paper: Clinicopathological and prognostic significance of mucin signatures in lower gastrointestinal cancer–a systematic review and meta-analysis. Axel Van Meer, et al. Br J Cancer. 2025 Nov 27;134(3). PMC12852904, F0
Text mining of the figure suggests these Homo sapiens genes: MUC1, MUC2, MUC21, MUC17, MUC5AC, MUC6, BRAF, MUC16, MUC4, MUC13

Caption: Schematic representation of the main findings regarding altered mucin signalling in several precancerous lesions (adenomatous (i.e., conventional pathway 1) and serrated polyps (i.e. pathway 2)) and small intestinal (SIA) and colorectal (CRC) adenocarcinomas and its clinicopathological significance (outcome, anatomical location (proximal/distal), molecular subtypes (MSI, (non)-mucinous)
